papla-GEM: genome-scale metabolic model of Papiliotrema laurentii

The model has 2447 reactions, 2112 metabolites and 764 genes. Metabolites by compartment: cytoplasm 641, mitochondrion 320, endoplasmic reticulum membrane 191, extracellular 155, peroxisome 127, lipid particle 118, mitochondrial membrane 106, endoplasmic reticulum 99, cell envelope 95, nucleus 66, vacuolar membrane 66, Golgi 53, vacuole 40, Golgi membrane 35.

Subsystems (reactions, genes):
- Reactions with no subsystem: 1432, 325
- Biosynthesis of secondary metabolites: 355, 219
- Biosynthesis of antibiotics: 265, 178
- Exchange and demand reactions: 153, 0
- Biosynthesis of amino acids: 135, 90
- Carbon metabolism: 93, 84
- Purine metabolism: 76, 41
- Sphingolipid metabolism: 73, 8
- Pyrimidine metabolism: 69, 26
- Gluconeogenesis: 65, 49
- Glycolysis: 65, 49
- Peroxisome: 62, 17
- Fatty acid degradation: 60, 18
- Fatty acid degradation (mitochondrial): 60, 13
- Fatty acid metabolism: 58, 11
- 2-Oxocarboxylic acid metabolism: 53, 27
- Biosynthesis of unsaturated fatty acids: 53, 8
- Cysteine and methionine metabolism: 49, 27
- Valine, leucine and isoleucine degradation: 44, 27
- Pyruvate metabolism: 43, 54
- Terpenoid backbone biosynthesis: 35, 13
- Tyrosine metabolism: 33, 15
- Glycine, serine and threonine metabolism: 33, 33
- Phenylalanine, tyrosine and tryptophan biosynthesis: 31, 17
- Steroid biosynthesis: 31, 17
- Aminoacyl-tRNA biosynthesis: 31, 26
- Citrate cycle (TCA cycle): 26, 32
- Glyoxylate and dicarboxylate metabolism: 26, 29
- Alanine, aspartate and glutamate metabolism: 26, 27
- Arginine and proline metabolism: 25, 19
- Tryptophan metabolism: 24, 23
- Pantothenate and CoA biosynthesis: 23, 12
- Valine, leucine and isoleucine biosynthesis: 22, 11
- Arginine biosynthesis: 22, 17
- Amino sugar and nucleotide sugar metabolism: 22, 24
- Glutathione metabolism: 21, 20
- Histidine metabolism: 20, 13
- Starch and sucrose metabolism: 19, 22
- Phenylalanine metabolism: 18, 13
- One carbon pool by folate: 18, 13
- Fructose and mannose metabolism: 18, 17
- Pentose phosphate pathway: 18, 14
- Lysine degradation: 18, 22
- Pentose and glucuronate interconversions: 17, 25
- Nicotinate and nicotinamide metabolism: 17, 14
- Lysine biosynthesis: 16, 15
- Propanoate metabolism: 16, 31
- Fatty acid elongation: 16, 3
- beta-Alanine metabolism: 15, 12
- Glycerolipid metabolism: 15, 25
- Porphyrin and chlorophyll metabolism: 14, 13
- Sulfur metabolism: 14, 18
- Galactose metabolism: 14, 9
- Folate biosynthesis: 12, 7
- Oxidative phosphorylation: 12, 19
- Selenocompound metabolism: 11, 10
- Ubiquinone and other terpenoid-quinone biosynthesis: 10, 9
- Thiamine metabolism: 10, 8
- Autophagy - yeast: 10, 5
- ABC transporters: 10, 1
- Riboflavin metabolism: 8, 8
- Butanoate metabolism: 8, 12
- Vitamin B6 metabolism: 8, 4
- Inositol phosphate metabolism: 7, 5
- MAPK signaling pathway - yeast: 6, 17
- Synthesis and degradation of ketone bodies: 6, 6
- Longevity regulating pathway - multiple species: 5, 7
- Meiosis - yeast: 5, 16
- Glycerophospholipid metabolism: 5, 4
- Phosphatidylinositol signaling system: 5, 3
- Alkane metabolism: 5, 3
- Fatty acid biosynthesis: 4, 4
- Biotin metabolism: 4, 4
- Nitrogen metabolism: 4, 4
- Monobactam biosynthesis: 3, 2
- N-Glycan biosynthesis: 3, 3
- RNA degradation: 3, 1
- Sesquiterpenoid and triterpenoid biosynthesis: 3, 2
- Transport, extracellular: 3, 4
- C5-Branched dibasic acid metabolism: 3, 4
- Atrazine degradation: 2, 3
- Other types of O-glycan biosynthesis: 2, 3
- Various types of N-glycan biosynthesis: 2, 2
- Phosphonate and phosphinate metabolism: 2, 1
- Taurine and hypotaurine metabolism: 2, 2
- Carbapenem biosynthesis: 2, 1
- Caretonoid metabolism: 2, 1
- Transport, peroxisome: 2, 2
- Phagosome: 2, 0
- Transport between c and erm: 2, 0
- Transport between c and ce: 2, 0
- Glycosylphosphatidylinositol (GPI)-anchor biosynthesis: 1, 1
- Mannose type O-glycan biosynthesis: 1, 2
- Fatty acid degradation (peroxisome): 1, 2
- Sulfur relay system: 1, 1

Biomass reaction biomass pseudoreaction: 176.6 ATP + 176.6 H2O + lipid + 0.00099 riboflavin + 0.02 sulphate + 1e-06 heme a + protein + carbohydrate + RNA + DNA => 176.6 ADP + biomass + 176.6 H+ + 176.6 phosphate